Enzyme: noranthrone synthase
EC 2.3.1.221
Class: Transferases > Acyltransferases > Transferring groups other than aminoacyl groups
Systematic name: malonyl-CoA:hexanoate malonyltransferase (norsolorinic acid anthrone-forming)
Also called: polyketide synthase A (ambiguous); PksA (ambiguous); norsolorinic acid anthrone synthase

Reaction:
* 7 malonyl-CoA + hexanoyl-[acyl-carrier protein] = 7 CoA + norsolorinic acid anthrone + [acyl-carrier protein] + 7 CO2 + 2 H2O

Reactions in KEGG:
* 7 Malonyl-CoA + Hexanoyl-[acp] <=> 7 CoA + Norsolorinic acid anthrone + Acyl-carrier protein + 7 CO2 + 2 H2O (R10239)

Substrates:
* malonyl-CoA; hexanoyl-[acyl-carrier protein]

Products:
* CoA; norsolorinic acid anthrone; [acyl-carrier protein]; CO2; H2O

Pathways:
* Aflatoxin biosynthesis (map00254)
* Metabolic pathways (map01100)
* Biosynthesis of secondary metabolites (map01110)

Comment:
* A multi-domain polyketide synthase involved in the synthesis of aflatoxins in the fungus Aspergillus parasiticus. The hexanoyl starter unit is provided to the acyl-carrier protein (ACP) domain by a dedicated fungal fatty acid synthase [1].

Orthologs:
* noranthrone synthase (PKSA, K15316)

History:
* EC 2.3.1.221 created 2013

References:
* Crawford JM et al. Deconstruction of iterative multidomain polyketide synthase function. Science 320:243-6 (2008) PMID:18403714
* Crawford JM et al. Structural basis for biosynthetic programming of fungal aromatic polyketide cyclization. Nature 461:1139-43 (2009) PMID:19847268
* Korman TP et al. Structure and function of an iterative polyketide synthase thioesterase domain catalyzing Claisen cyclization in aflatoxin biosynthesis. Proc Natl Acad Sci U S A 107:6246-51 (2010) PMID:20332208
